Nevirapine
Rattus norvegicus, Comparative Toxicogenomics Database, MeSH D019829

Nevirapine results in increased expression of mRNA:
- Abcb1a, Ces2, Cyp2b1, Cyp3a23-3a1, Cyp3a9, Dip2a, Edem1, Esm1, Fam107a, Fibin, Fkbp5, Gadd45b, Hmgcs2, Igh-6, Inmt, Insig2, Itpr1, Meox2, Mgp, Ndufaf4, Nptx2, Pik3ip1, Por, Rbm3, Retreg1, Rhbdd2, Tmem64, Tox3, Tsc22d3, Tsku, Zap70 (PMID 23947594)

Nevirapine metabolite results in increased expression of mRNA:
- Adgrf5, Arnt, Clec4m, Cd36, Cyp2b1, Cyp4b1, Dapk1, Dnajb5, Esm1, Fkbp5, Hmgcs2, Hpgd, Il22ra2, Klf15, Krt23, Lifr, Lpin1, Lrg1, Mrc1, Ms4a6b, Nampt, Pdk4, Pir, Pnpla2, Por, Retreg1, S100a7a, Tmem64, Trim63, Ucp3, Vcam1 (PMID 23947594)

Nevirapine metabolite results in decreased expression of mRNA:
- Adamts9, Aif1, Armcx2, Cux2, Dbp, Fmo1, Glul, Gzma, Gzmf, Hao2, Hdc, Hsd17b2, Inhbe, Irs3, Lipg, Npas2, Nr1d1, Nrep, Ppp2r2b, Prf1, Pycr1, Rprm, Slc34a2, Srebf1, Vsnl1 (PMID 23947594)

Nevirapine results in decreased expression of mRNA:
- Adamts9, Armcx2, Clec4a1, Clec4a3, Cotl1, Ddhd1, Epb41l3, Hao2, Igtp, Irgm, Irs3, Ldaf1, Lipg, Ly86, Ms4a7, Npas2, Nrep, P2rx7, Pcp4l1, Pira2, Ppp2r2b, Slamf9, Trim24, Vsnl1 (PMID 23947594)

Nevirapine binds to protein:
- Cyp2c11, Cyp3a23-3a1 (PMID 22793666)

Nevirapine results in increased expression of protein:
- Ifng (PMID 23947594)

Nevirapine metabolite results in increased activity of protein:
- Sult1a1 (PMID 27417440)

Nevirapine results in increased activity of protein:
- Sult1a1 (PMID 27417440)

Effects on cell and tissue processes:
- Nevirapine metabolite results in increased positive regulation of cell death, in Hepatocytes, Cells, Cultured (PMID 27417440)
- Nevirapine results in increased positive regulation of cell death, in Hepatocytes, Cells, Cultured (PMID 27417440)
